Organism: Homo sapiens

Complexes listed under this subunit:
BBS4 centriolar satellite complex: [this subunit], BBS4, CEP131 [CORUM; PMID 24550735]

Subunit: PCM1